# LexA regulon

Organism: Klebsiella pneumoniae subsp. pneumoniae MGH 78578
Source: RegPrecise 3
Regulator type: Transcription factor
Regulation mode: repressor
Size: 27 genes in 22 operons
Method: comparative genomics reconstruction; positions are relative to the first gene's start codon

Regulated operons:
Operon uvrD
  Site: CTCTGTATATATTAACAGGG at -53 (score 4.6)
  uvrD (KPN_04312): ATP-dependent DNA helicase II
Operon recA-recX
  Site: TACTGTATGACCATACAGTA at -90 (score 5.8)
  recA (KPN_03031): Recombinase A
  recX (KPN_03030): regulatory protein RecX
Operon sulA
  Site: TACTGTATATGCATACAGTA at -39 (score 6)
  sulA (KPN_00987): Cell division inhibitor sulA
Operon dinB
  Site: TGCTGTATGGGTATACAGTG at 1 (score 5.2)
  dinB (KPN_00247): DNA polymerase IV (EC 2.7.7.7)
Operon lexA-dinF
  Sites: AGCTGTATATACTCACAGCA at -47 (score 5); AACTGTATATACACCCAGGG at -26 (score 5.2)
  lexA (KPN_04431): LexA repressor
  dinF (KPN_04432): DNA-damage-inducible SOS response protein
Operon ftsK
  Site: TCCTGTTAATCCATACAGCA at -97 (score 5)
  ftsK (KPN_00922): DNA translocase FtsK
Operon ydjM
  Site: TACTGTATGAATCGACAGTT at -34 (score 5)
  ydjM (KPN_01239): membrane-bound metal-dependent hydrolase
Operon recN
  Sites: TACTGGATAAAAAACCAGTC at -68 (score 5.2); TACTGTACGAAAACACAGTA at -46 (score 5.2); TATTGGTTTTTCATACAGGA at -28 (score 4.9)
  recN (KPN_02938): DNA repair protein RecN
Operon dinI
  Site: TACTGTATAAATAACCAGTA at -39 (score 5.9)
  dinI (KPN_01073): DNA damage-inducible protein
Operon uvrB
  Site: CACTGTTTAAATATCCAGTA at -95 (score 5.7)
  uvrB (KPN_00804): Excinuclease ABC subunit B
Operon ruvA-ruvB
  Site: GGCTGGATATCTATCCAGCC at -69 (score 4.6)
  ruvA (KPN_02376): Holliday junction helicase subunit A
  ruvB (KPN_02375): Holliday junction DNA helicase B
Operon yebG
  Site: TACTGTATAAAAATACAGTG at -35 (score 5.9)
  yebG (KPN_02363): SOS regulon DNA damage-inducible protein
Operon ssb
  Site: ACCTGAATGAATATACAGTA at -166 (score 5.5)
  ssb (KPN_04446): single-strand binding protein
Operon dinG
  Site: TAGTGGCTGTTTATACAGTA at -33 (score 4.8)
  dinG (KPN_00831): ATP-dependent helicase DinG/Rad3
Operon cho
  Site: TACTGGATGGATAGACAGTA at -32 (score 5.3)
  cho (KPN_01227): endonuclease of nucleotide excision repair
Operon ygjF
  Site: TGCTGTTTTTATAAACAATG at -69 (score 4.9)
  ygjF (KPN_03475): DNA glycosylase, G/U mismatch specific
Operon impA-KPN_pKPN5p08225
  Site: TACTGTATGCATAACCAGTA at -44 (score 5.6)
  impA (KPN_pKPN5p08226): ImpA-like protein; UV protection
  KPN_pKPN5p08225: mutagenesis by UV and mutagens
Operon uvrA
  Site: TACTGTATATTCATTCAGGT at -105 (score 5.5)
  uvrA (KPN_04445): excinuclease ABC subunit A
Operon polB
  Site: ACCTGTATAAAACCCCAGCG at -75 (score 4.2)
  polB (KPN_00059): DNA polymerase II (EC 2.7.7.7)
Operon umuD-umuC
  Site: TACTGTATATAAAAACAGTG at -40 (score 5.8)
  umuD (KPN_01438): DNA polymerase V, subunit UmuD
  umuC (KPN_01439): DNA polymerase V, subunit UmuC
Operon sbmC
  Site: AGCTGTATATTCATACAGTA at -42 (score 5.8)
  sbmC (KPN_02467): DNA gyrase inhibitor
Operon rmuC
  Site: AACTGGACGTTTGTACAGCA at -60 (score 4.7)
  rmuC (KPN_04328): DNA recombination protein RmuC

Biological process: SOS response
Effector: DNA damage
Regulator family: LexA
Regulator locus tag: KPN_04431
Regulog: LexA - Enterobacteriales
